EC 2.3.1.126: isocitrate O-dihydroxycinnamoyltransferase (BRENDA)
Reaction: caffeoyl-CoA + isocitrate = CoA + 2-O-caffeoylisocitrate
Class: Transferases > Acyltransferases > Transferring groups other than aminoacyl groups
Synonyms: isocitrate hydroxycinnamoyltransferase

Strack, D.; Leicht, P.; Bokern, M.; Wray, V.; Grotjahn, L. Hydroxycinnamic acid esters of isocitric acid: Accumulation and enzymatic synthesis in Amaranthus cruentus (1987), Phytochemistry, 26, 2919-2923.
Organisms: Amaranthus cruentus, Amaranthus hybridus, Amaranthus paniculatus, Amaranthus paniculatus L., Amaranthus tricolor
Protein: Willd.; L. cv. Oeschberg [Amaranthus cruentus]; ssp. paniculatus (L.) Hejny [Amaranthus hybridus]; L. [Amaranthus paniculatus, Amaranthus paniculatus L.]
Natural substrates and products: caffeoyl-CoA + isocitrate <=> CoA + 2-caffeoylisocitrate [Amaranthus hybridus, Amaranthus tricolor, Amaranthus cruentus, Amaranthus paniculatus, Amaranthus paniculatus L.]
Substrates and products: 4-coumaroyl-CoA + isocitrate -> CoA + 4-coumaroylisocitrate [Amaranthus cruentus]; caffeoyl-CoA + isocitric acid <=> CoA + (E)-caffeoylisocitric acid [Amaranthus cruentus]; feruloyl-CoA + isocitric acid <=> CoA + feruloylisocitric acid [Amaranthus cruentus]; citric, malic tartaric and quinic acids are not accepted as substrates [Amaranthus cruentus]; sinapoyl-CoA + isocitric acid <=> CoA + sinapoylisocitric acid (minor activity compared to caffeoyl-CoA) [Amaranthus cruentus]
KM: 0.045 mM for caffeoyl-CoA [Amaranthus cruentus]; 0.055 mM for 4-coumaroyl-CoA [Amaranthus cruentus]; 0.163 mM for feruloyl-CoA [Amaranthus cruentus]; 0.208 mM for isocitric acid (second substrate caffeoyl-CoA) [Amaranthus cruentus]; 0.257 mM for isocitric acid (second substrate p-coumaroyl-CoA) [Amaranthus cruentus]; 0.412 mM for isocitric acid (second substrate feruloyl-CoA) [Amaranthus cruentus]
Source tissue: cotyledon [Amaranthus cruentus]; leaf [Amaranthus cruentus]; seedling [Amaranthus cruentus]
Storage: -20°C, protein preparation shows no loss of enzymatic activity when stored for several weeks [Amaranthus cruentus]
Purification: partial [Amaranthus cruentus]